Organism: Mus musculus
Source: PhosphoSitePlus regulatory sites

Modified sites with a known effect (1):
- Y252 phosphorylation: GHTSPGLyDSLLASR | function: activity, inhibited | note: inhibits Nox1 activity | PMID 20230789

Protein: Noxa1 (NADPH oxidase activator 1)
Protein type: Activator
UniProt: Q8CJ00
